# mmu-miR-25-3p

Organism: Mus musculus
Source: miRTarBase
Content: experimentally tested microRNA to target interactions; genes are those of the organism named

Repressed targets with strong evidence (4):
- Fbxw7 (F-box and WD-40 domain protein 7): Luciferase reporter assay, qRT-PCR; Flow, Immunoblot, Luciferase reporter assay, qRT-PCR (site GACGACTCTCTAAATCCAACCAGGTGCAATTATTCTTTG, CTTATAACTTAAGTGCAATAAAATGTGTTTTTTCATGTTAGCGGC); PMID 20826802, 22912667
- Per2 (period circadian clock 2): Luciferase reporter assay, Western blotting, Immunohistochemistry (IHC), qRT-PCR; PMID 32968200
- Smurf1 (SMAD specific E3 ubiquitin protein ligase 1): Luciferase reporter assay, Western blotting, Immunohistochemistry (IHC), qRT-PCR, Flow cytometry; PMID 33425934
- Wwp2 (WW domain containing E3 ubiquitin protein ligase 2): Flow, Immunoblot, Luciferase reporter assay, qRT-PCR (site TCGGTATTGCCAGTTTCTTGTGCAATAAAGAATCAGCAGC); PMID 22912667

Weak evidence from HITS-CLIP, PMID 19536157 (1):
Stk10

Weak evidence from HITS-CLIP, PMID 21258322 (4):
Zfp300 Il5ra Zfp970 Uba1y

Weak evidence from HITS-CLIP, PMID 23142080 (7):
Btg2, Cd69, Chm, Gm5148, Tagap, Tagap1, Zpbp

Weak evidence from HITS-CLIP, PMID 25083871 (4):
Cpeb1, Rhbdl3, Ncam2, Timcc
